Pathway figure: Iron overload-driven ferroptosis promotes inflammatory catabolism and extracellular matrix degradation in OA
Paper: Immunonutritional biomarkers in osteoarthritis: mechanistic insights and prognostic potential. Jing Dan, et al. Front Immunol. 2026 Mar 27;17(NA). PMC13065673, F4

Caption: Iron overload-driven ferroptosis promotes inflammatory catabolism and extracellular matrix degradation in OA. This schematic illustrates how disruption of iron metabolism contributes to ferroptosis-associated OA progression. In the upper panel, enhanced iron import through transferrin receptor (TFR), increased iron storage involving ferritin heavy chain 1 (FTH1), and reduced iron export via ferroportin (FPN) collectively lead to intracellular free iron accumulation. In the middle panel, excess iron promotes reactive oxygen species (ROS) generation and lipid peroxidation of polyunsaturated fatty acid (PUFA)-containing phospholipids, resulting in lipid hydroperoxide (PL-OOH) accumulation, cell membrane damage, and initiation of ferroptotic cell death. This process is further facilitated by impairment of the antioxidant defense axis, including suppression of system Xc⁻/SLC7A11, glutathione (GSH) synthesis, and GPX4 function, while the p53/ACSL4 signaling pathway modulates cellular sensitivity to ferroptosis. In the lower panel, ferroptosis-associated oxidative injury drives inflammatory activation and matrix metabolic imbalance, characterized by increased pro-inflammatory mediators, enhanced joint inflammatory responses, and induction of matrix-degrading enzymes by chondrocytes and synoviocytes, ultimately leading to extracellular matrix breakdown, cartilage structural damage, and progressive OA deterioration. OA, osteoarthritis; TFR, transferrin receptor; FTH1, ferritin heavy chain 1; FPN, ferroportin; ROS, reactive oxygen species; PUFA, polyunsaturated fatty acid; PL-OOH, lipid hydroperoxide; SLC7A11, solute carrier family 7 member 11; GSH, glutathione; GPX4, glutathione peroxidase 4; ACSL4, acyl-CoA synthetase long-chain family member 4; ECM, extracellular matrix
